FBLN5: pathway-derived functional interactions
Reactome functional interaction network. Organism: Homo sapiens.

FBLN5 is acted on by [catalysis] LOX, LOXL1.
FBLN5 is functionally linked, without direction, to [same complex, shared input] ELN, MFAP2, MFAP3, MFAP4, MFAP5, VTN.